# AT1G04150, C2 calcium/lipid-binding plant phosphoribosyltransferase family protein (Arabidopsis thaliana)

Lipid-related gene in the LIPID MAPS Proteome Database (LMP009970). Gene ID 839249. UniProt O64492.

Synonyms: F20D22.8; F20D22_8
Similarity: Contains 4 C2 domains.
GO function: transferase activity, transferring glycosyl groups (IEA)
Domains: C2 domain; PRibTrfase_C